Curated chemical-gene interactions, Comparative Toxicogenomics Database (part 1 of 2)
Organism: Rattus norvegicus

The compound results in increased expression of mRNA:
- Aamp, Aars1, Aasdhppt, Abca2, ABCB1, Abcb6, Abcc2, Abcc3, Abcc4, Abce1, Abcf1, Abcf2, Abcf3, Abhd11, Abhd13, Abhd4, Abi1, Abt1, Abtb1, Abtb3, Acaa1a, Acad9, Acbd3, Dap, Aco2, Acot8, Acp1, Acp6, Actb, Actg1, Actl6a, Actr10, Actr1a, Actr3, Acy1, Adamts1, Adar, Add1, Adpgk, Adprm, Adprs, Adrm1, Adsl, Aen, Afg3l2, Afmid, Aftph, Agfg1, Agk, Agpat3, Ahctf1, Ahsa1, Aimp1, Aimp2, Akap11, Akap17a, Akap8, Akirin2, Akr1a1, Akr1b15, Akr1d1, Akr7a3, Akt1s1, Akt2, Alas1, Aldh1l1, Aldoa, Alg12, Alg13, Alg3, Alg5, Alkbh1, Alkbh3, Als2cl, Amd1, Amn1, Amt, Amz2, Anapc1, Ankh, Ankrd24, Ano10, Anp32b, Anp32e, Anxa7, Aox1, Ap1g1, Ap1m1, Ap1s1, Ap3m1, Apba3, Apex1, Api5, Apip, Apol9a, Aqp8, Arcn1, Arf1, Arf4, Arfgap1, Arfgap3, Arfgef2, Arfrp1, Arhgap12, Arhgdia, Arih1, Arih2, Arl1, Arl5a, Arl6ip4, Arl6ip5, Arl8a, Armc1, Arpc5l, Arpin, Arpp19, Arrdc1, Ascc3, Asf1a, Ash2l, Asns, Asnsd1, Atad3a, Atf1, Atf4, Atf7ip, Atg101, Atg3, Atg5, Atic, Atl3, Atp1a1, Atp1b3, Atp5f1c, Atp5f1d, Atp5if1, Atp5mc1, Atp5mc3, Atp5mk, Atp5pd, Atp5po, Atp6ap2, Atp6v0c, Atp6v0e2, Atp6v1a, Atp6v1b2, Atp6v1d, Atp6v1f, Atp6v1g1, Atp6v1h, Atpaf1 (PMID 24136188)
- Atpaf2, Atpsckmt, Auh, Aup1, Aurkaip1, Aven, Avpi1, Axin1, Azi2, Azin1, B3gnt2, Babam1, Babam2, Bag3, Bag5, Bag6, Baiap2l1, Bap1, Bcap29, Bcap31, Bcar3, Bccip, Bcl7c, Bcs1l, Becn1, Bet1l, Bid, Bin3, Blmh, Bloc1s2, Bloc1s4, Bltp3b, Blvrb, Bnip1, Bola2-ps4, Bola3, Bop1, Borcs7, Bpgm, Bpnt1, Bpnt2, Brd2, Brd7, Brd9, Brix1, Brk1, Bsdc1, Btaf1, Btf3, Bub3, Bud31, Bysl, Bzw1, C10h17orf58, C10h5orf15, C17h7orf25, C18h18orf32, C1d, C1h11orf58, C1h9orf85, C1qbp, C20h6orf89, C2cd2, C5h1orf174, C8h11orf65, Prmt2ip, C9h2orf69, Cab39, Cacul1, Cacybp, Cad, Calm1, Calm3, Camlg, Cand1, Canx, Capns1, Caprin1, Ca2, Carm1, Cars1, Casc3, Casp7, Cast, Cavin3, Cbr1, Cc2d1b, Ccdc12, Ccdc124, Ccdc43, Ccdc47, Ccdc51, Ccdc86, Ccdc97, Ccng1, Ccnk, Cct2, Cct3, Cct4, Cct5, Cct6a, Cct7, Cct8, Cd151, Cd2bp2, Cd59b, Cdc123, Cdc16, Cdc34, Cdc37l1, Cdc40, Cdc42se1, Cdc42se2, Cdc73, Cdipt, Cdk11bl1, Cdk2ap1, Cdk7, Cdk8, Nedd8, Xtbd1, Cdv3, Cebpz, Cep15, Ces1e, Cfap298, Cfap36, Cfdp1, Cfl1, Cfl2, Cggbp1, Cgrrf1, Chchd3, Chchd4, Chchd5, Chchd6, Cherp, Chmp2a, Chmp2b, Chmp6, Chordc1, Chpf2, Chrac1, Chuk, Ciao1, Ciao2a, Ciapin1, Cidea, Cisd2, Cisd3, Cks1b (PMID 24136188)
- Clasp1, Clcn3, Cldnd1, Clint1, Clip1, Clns1a, Clp1, Clpb, Clpp, Cltb, Cltc, Ift38, Cmas, Cmc1, Cmtr1, Cnbp, Cnih1, Cnih4, Cnot10, Cnot11, Cnot9, Coa3, Cog6, Cog7, Cog8, Commd10, Commd5, Commd6, Commd8, Comtd1, Copa, Copb1, Copb2, Cope, Copg1, Cops2, Cops4, Cops5, Cops6, Cops7a, Cops8, Coq10b, Coq3, Coq5, Coq6, Coq8b, Cox15, Cox17, Cox18, Cox19, Cox5a, Cox5b, Cpox, Cpsf1, Cpsf2, Cpsf3, Crcp, Creb3, Creg1, Creld1, Cryl1, Cs, Csde1, Cse1l, Csnk1a1, Csnk1g3, Csnk2a1, Csnk2a2, Csnk2b, Ctf1, Ctnnbl1, Ctps1, Ctsd, Cttn, Cul1, Cutc, Cwc15, Cxxc1, Cyb561d2, Cyb5r3, Cyc1, Cyp1a2, Cyp20a1, Cyp2a1, Cyp2f4, Dapk3, Dars1, Dbnl, Dcaf13, Dcakd, Dctn5, Dctn6, Dcun1d1, Dcun1d5, Ddit4l, Ddt, Ddx1, Ddx10, Ddx18, Ddx21, Ddx24, Ddx27, Ddx28, Ddx39a, Ddx39b, Ddx46, Ddx51, Ddx54, Ddx56, Dedd2, Def8, Degs1, Dele1, Dennd10, Dennd4c, Denr, Depdc7, Desi1, Desi2, Dhdds, Dhrs7b, Dhx15, Dhx16, Dhx30, Dhx36, Dhx9, Diablo, Dicer1, Dimt1, Dkc1, Dlat, Dld, Dlst, Dmap1, Dnaaf5, Dnaja1, Dnaja2, Dnajb1, Dnajb12, Dnajc11, Dnajc12, Dnajc15, Dnajc2, Dnajc22, Dnajc7, Dnajc8, Dnlz, Dnph1, Dnttip1, Dnttip2 (PMID 24136188)
- Dohh, Dph3, Dph5, Dph6, Dpm3, Dpp4, Dpt, Dpy30, Drg1, Drosha, Dstn, Dtd1, Dus1l, Dusp11, Dusp3, Dusp6, Dut, Dync1h1, Dync1i2, Dynll1, Dynll2, Dynlrb1, Dynlt1, Eapp, Ebag9, Ebna1bp2, Ecpas, Ecsit, Edrf1, Eef1b2, Eef1d, Eef1e1, Eef1g, Eefsec, Eepd1, Efr3a, Eftud2, Ehmt1, Eid1, Eif1a, Eif1ad, Eif2a, Eif2ak2, Eif2b1, Eif2b2, Eif2b3, Eif2b4, Eif2b5, Eif2d, Eif2s1, Eif2s2, Eif2s3, Eif3a, Eif3b, Eif3c, Eif3d, Eif3e, Eif3g, Eif3i, Eif3l, Eif3m, Eif4a1, Eif4a3, Eif4e, Eif4e2, Eif4g1, Eif4g3, Eif4h, Eif5, Eif5a, Eif5b, Eif6, Elac2, Eloa, Elob, Eloc, Elovl5, Elovl6, Elp1, Elp2, Elp5, Elp6, Emc1, Emc10, Emc4, Emc6, Emc7, Emc8, Eno1, Enpep, Entpd5, Entr1, Epas1, Epb41, Epcam, Ephx1, Epm2aip1, Eprs1, Eps15, Ercc1, Ercc3, Ercc6, Eri3, Erlin1, Ermp1, Esf1, Etf1, Ewsr1, Exoc3, Exoc6, Exoc7, Exosc1, Exosc4, Exosc5, Exosc7, Exosc9, Fabp5, Faf1, Faf2, Fam114a1, Timcc, Fam174c, Fam216a, Fam32a, Fam3a, Fam3c, Fam91a1, Fam98a, Fam98b, Fars2, Farsa, Farsb, Fastkd2, Fastkd5, Fat1, Fbl, Fbxl5, Fbxo21, Fbxo22, Fbxo30, Fbxo31, Fbxo4, Fcf1, Fdps, Fdx2, Fech, Fez2, Fgf21, Fgfr1op2, Fibp (PMID 24136188)
- Fip1l1, Fis1, Fkbp11, Fkbp1a, Fkbp3, Fkbp8, Flywch1, Focad, Foxred1, Fra10ac1, Fsaf1, Fth1, Ftl1, Ftsj3, Fubp1, Fundc2, Fxr1, Fxr2, Fzd7, G3bp1, Gaa, Gadd45a, Gadd45gip1, Gak, Galk2, Gar1, Gars1, Gas2l1, Gas5, Gatad2a, Gatc, Gbe1, Gbf1, Gcc2, Gch1, Gclc, Gclm, Gdap2, Gemin4, Gemin6, Gemin7, Get4, Gfm1, Ggct, Ghitm, Gin1, Gjb2, Glg1, Glrx2, Glrx3, Glrx5, Gmfb, Gmpr2, Gmps, Gnai3, Gng10, Gng12, Gnl2, Gnl3, Gnl3l, Gnpnat1, Golga5, Golph3, Golt1a, Gopc, Gorasp2, Gosr1, Gosr2, Gpat4, Gpd1, Gpi, Gpr180, Gprasp1, Gps1, Gramd2b, Grwd1, Gspt1, Gsr, Gss, Gsta2, Gsta3, Gstm1, Gsta4, Gstm2, Gstm3, Gstm4, Gstp1, Gtf2e2, Gtf2f1, Gtf2f2, Gtf2h1, Gtf2ird1, Gtf3a, Gtpbp10, Gtpbp4, H3f3b, Haao, Hacd1, Hacd3, Hars1, Hat1, Havcr2, Hccs, Hddc3, Hdgf, Heatr1, Herc3, Hgh1, Hgs, Hibch, Higd1a, Hikeshi, Hira, Hirip3, Hlcs, Hmbs, Hmgcr, Hmgn1, Hmgn2, Hmgn3, Hmox1, Hnf4a, Hnrnpa1, Hnrnpa2b1, Hnrnpab, Hnrnpd, Hnrnpf, Hnrnph1, Hnrnph2, Hnrnpu, Hpf1, Hras, Hscb, Hsf2, Hsp90ab1, Hspa13, Hspa4, Hspa8, Hspa9, Hspb8, Hspbp1, Hspe1, Hsph1, Htatip2, Hus1, Huwe1, Hypk, Iars1, Iars2, Icmt, Ide, Idh3a (PMID 24136188)
- Idh3b, Ier3, Ifit2, Ifnar2, Ifrd1, Ifrd2, Ift20, Iftap, Igsf11, Ik, Il13ra1, Immt, Imp3, Imp4, Impact, Impdh2, Ino80c, Ints10, Ints4, Ipo13, Ipo4, Ipo5, Ipo7, Iqsec1, Irak1, Ireb2, Irf9, Isca1, Iscu, Isg15, Isg20, Itgb1bp1, Itpa, Iws1, Jade1, Jagn1, Jmjd6, Josd1, Josd2, Jpt1, Jpt2, Jun, Kank1, Kansl2, Kars1, Kat14, Kat7, Katna1, Kcmf1, Kctd2, Kctd5, Kctd9, Kdelr2, Kdm1a, Kdm2a, Kdm8, Keap1, Khdrbs1, Kif1b, Kif21a, Kif5b, Klc1, Klhdc2, Klhl2, Klhl21, Klhl22, Kpna1, Kpna2, Kpna3, Kpnb1, Kras, Krcc1, Krr1, Krt18, Krt8, Kxd1, Kyat1, L3mbtl2, Lactb2, Lamtor1, Lamtor3, Larp1, Lars1, Lars2, Las1l, Ldah, Ldha, Letm1, Lgals8, Lgals9, Limk2, Lin37, Lin54, Lmna, Lonp1, Lpin3, Lrpprc, Lrrc41, Lrrc59, Lrrc8d, Lrrfip1, Lrrfip2, Lrwd1, Lsg1, Lsm1, Lsm10, Lsm2, Lsm4, Lsm6, Lsm7, Lsm8, Ltbr, Ltv1, Luc7l1, Lyar, Lyn, Lyrm1, Lysmd2, Maco1, Mad2l1bp, Mad2l2, Mafg, Mafk, Maged1, Magmas-ps1, Magoh, Mal2, Malsu1, Man1a2, Manbal, Map1lc3b, Map2k1, Map2k2, Map2k3, Map3k12, Map7, Mapk1, Mapk6, Mapk8, Mapkap1, Mapre1, Marchf5, Mat2a, Mbd1, Mbd2, Mcm7, Mcrip1, Mdm2, Mdn1, Me1 (PMID 24136188)
- Med10, Med15, Med21, Med29, Med31, Med6, Med8, Mesd, Metap1, Metap1d, Metap2, Mettl13, Mettl18, Mettl5, Mettl6, Mfap1al1, Mfn2, MFSD4B1, Slc61a1, Mgst2, Micos10, Mif, Mindy1, Minpp1, Miox, Mix23, Mkks, Mkln1, Mlec, Mlx, Mmadhc, Mmgt1, Mmp19, Mocs1, Mocs2, Mogs, Morc3, Morf4l2, Mospd2, Mphosph10, Mphosph6, Mphosph8, Mri1, Mrm2, Mrpl1, Mrpl11, Mrpl12, Mrpl13, Mrpl16, Mrpl17, Mrpl18, Mrpl19, Mrpl20, Mrpl21, Mrpl22, Mrpl23, Mrpl24, Mrpl27, Mrpl30, Mrpl32, Mrpl35, Mrpl38, Mrpl39, Mrpl40, Mrpl41, Mrpl42, Mrpl43, Mrpl44, Mrpl45, Mrpl46, Mrpl47, Mrpl49, Mrpl50, Mrpl53, Mrpl54, Mrpl55, Mrpl58, Mrps11, Mrps14, Mrps15, Mrps18b, Mrps18c, Mrps22, Mrps23, Mrps26, Mrps27, Mrps30, Mrps31, Mrps34, Mrps35, Mrps7, Mrps9, Mrto4, Msrb2, Mta3, Mtap, Mtch2, Mtdh, Mterf1, Mterf3, Mterf4, Mtf1, Mtif2, Mtmr2, Mtpap, Mtpn, Mtx1, Mvp, Mybbp1a, Myl12b, Myo1g, N4bp2l2, Naa10, Naa12, Naa15, Naa20, Naa35, Naa38, Naa50, Nab1, Nabp1, Nadsyn1, Nae1, Nanp, Nap1l1, Nap1l4, Nars1, Nasp, Ncbp1, Nckap1, Nucleolin, Ndufa12, Ndufa5, Ndufa8, Ndufab1, Ndufaf3, Ndufaf4, Ndufb10, Ndufb6, Ndufb7, Ndufb8, Ndufb9, Ndufs1, Ndufs7, Ndufs8, Ndufv1, Ndufv2, Nedd4, Nek3, Nek7 (PMID 24136188)
- Nelfb, Nfe2l2, Nfic, Nfkbib, Nfu1, Nfx1, Nfyc, Ngdn, Nhp2, Nif3l1, Nifk, Ninj1, Nip7, Nle1, Nmd3, Nme1, Nme2, Nmi, Nmt1, Noc2l, Noc4l, Nol12, Nol3, Nop58, Nol6, Nol9, Nolc1, Nom1, Nomo1, Nono, Nop16, Nop2, Nop56, Nop9, Nosip, Npepl1, Nphp1, Nploc4, Npm1, Nr1h2, Nr2c2ap, Nsa2, Nsf, Nsfl1c, Nsmce1, Nsmce2, Nsun2, Nsun4, Nsun5, Ntmt1, Nub1, Nubp2, Nucks1, Nudc, Nudt19, Nudt3, Nudt7, Nudt9, Nufip1, Nup153, Nup155, Nup205, Nup35, Nup37, Nup93, Nus1, Nutf2, Nxt1, Odc1, Ogfr, Ola1, Orc4, Orc5, Osbp, Osbpl11, Osbpl9, Oser1, Osgin1, Otub1, Ovca2, Oxnad1, Oxsm, Pacsin2, Pafah1b1, Pafah1b2, Paics, Pak1ip1, Paox, Papola, Papss1, Parl, Parp1, Parp12, Parp16, Patj, Paxip1, Pbdc1, Pbld1, Pcbp1, Pcmt1, Pcna, Pcsk6, Pcyt1a, Pdap1, Pdcd10, Pdcd11, Pdcd6, Pdcd6ip, Pdcl3, Pdha1, Pdhb, Pdhx, Pdrg1, Pds5a, Pdss2, Pdxkl1, Pdzd11, Pebp1, Pef1, Peli1, Pelo, Perp, Pes1, Pex11b, Pex11g, Pex12, Pex16, Pex2, Pfdn1, Pfdn6, Pfn1, Pgam1, Pgam5, Pgap2, Pgd, Pgp, Pgrmc1, Pgs1, Phax, Phb1, Phb2, Phf11, Phf20, Phf5a, Phgdh, Phkg2, Phospho2, Phpt1, Pi4k2b, Pi4ka (PMID 24136188)
- Pias2, Pigc, Pigk, Pigy, Pin1, Pinx1, Pip4p2, Pir, Pisd, Pitrm1, Pklr, Pla2g12a, Pla2g6, Plaa, Plekhm1, Plpbp, Plrg1, Pls3, Pmm1, Pmm2, Pmpca, Pmpcb, Pno1, Pnpla8, Pnpt1, Polb, Pold3, Poldip2, Pole3, Pole4, Polr1a, Polr1b, Polr1c, Polr1e, Polr1f, Polr2b, Polr2c, Polr2f, Polr2g, Polr2j, Polr2l, Polr2m, Polr3a, Polr3c, Polr3d, Polr3k, Pomp, Pomt1, Pop4, Pop7, Por, Ppa1, Ppan, Ppat, Ppcs, Pphln1, Ppia, Ppie, Ppif, Ppil2, Ppil3, Ppm1a, Ppm1b, Ppm1g, Ppox, Ppp1r11, Ppp1r14b, Ppp1r7, Ppp1r8, Ppp2ca, Ppp2cb, Ppp2r1a, Ppp2r2a, Ppp3ca, Ppp3r1, Ppp4r2, Ppp4r3b, Ppp5c, Ppp6c, Ppp6r1, Prdm15, Prdx1, Prdx2, Prdx6, Preb, Prelid3b, Prep, Prim1, Prkar1a, Prkci, Prkcsh, Prmt1, Prmt5, Prmt7, Prpf19, Prpf4, Prpf40a, Prpf4b, Prps1, Prpsap2, Prr13, Prr14l, Prrc1, Prtfdc1, Prxl2c, Psat1, Psma1, Psma2, Psma3, Psma4, Psma5, Psma6, Psma7, Psmb1, Psmb10, Psmb2, Psmb3, Psmb4, Psmb5, Psmb6, Psmb7, Psmc1, Psmc2, Psmc3, Psmc4, Psmc5, Psmc6, Psmd1, Psmd11, Psmd12, Psmd13, Psmd14, Psmd2, Psmd3, Psmd4, Psmd5, Psmd6, Psmd7, Psmd8, Psmd9, Psme1, Psme2, Psme3, Psme4, Psmg1, Psmg2, Psmg3, Ptbp1, Pten, Ptges2 (PMID 24136188)
- Ptges3l1, Ptgr1, Ptk2, Ptpmt1, Ptpn11, Ptpn21, Ptrh2, Puf60, Pum3, Pum3l1, Purb, Pus1, Qng1, R3hcc1, Rab10, Rab18, Rab1b-ps1, Rab21, Rab28, Rab2a, Rab34, Rab3gap2, Rab5a, Rab5if, Rab6a, Rabggtb, Rabif, Rack1, Rad17, Rad23a, Rad23b, Rae1, Raf1, Rala, Ralbp1, Ramac, Ran, Ranbp2, Rangap1, Rangrf, Rap2c, Rapgef1, Rapgef2, Rars1, Rars2, Rasa1, Rassf6, Rb1cc1, Rbbp5, Rbbp7, Rbis, Rbm14, Rbm17, Rbm25, Rbm3, Rbm42, Rbm4b, Rbm7, Rbm8a, Rbmxl1, Rbpms2, Rbx1, Rcan2, Rcc1l, Rcc2, Rdh14, Recql, Reep5, Reep6, Rex1bd, Rexo2, Rfc5, Rffl, Rgl2, Rhbdd2, Rheb, Rhod, Rif1, Riok3, Riox1, Ripk4, Rlim, Rmc1, Rmdn2, Rmdn3, Rmnd1, Rnf10, Rnf103, Rnf113a2, Rnf114, Rnf115, Rnf126, Rnf149, Rnf181, Rnf220, Rnf4, Rnf7, Rnh1, Rnmt, Rnps1, Rogdi, Romo1, Rpe, Rpf2, Rpl10a, Rpl12a-ps1, Rpl13, Rpl13a, Rpl14, Rpl17, Rpl18, Rpl18a, Rpl22l1, Rpl23a, Rpl28, Rpl3, Rpl31, Rpl35, Rpl4, Rpl6, Rpl7l1, Rpl8, Rpl9, Rplp0, Rplp2, Rpp40, Rps10, Rps11, Rps12, Rps15a, Rps17, Rps19, Rps2, Rps20, Rps3, Rps3a, Rps5, Rps6, Rps6kb1, Rps7, Rps8, Rps9, Rpsa, Rpusd3, Rraga, Rragc, Rrp1, Rrp15, Rrp1b, Rrs1 (PMID 24136188)
- Rt1-ec2, Rtca, Rtcb, Rtraf, Ruvbl1, Ruvbl2, Rwdd4, Ryk, Sae1, Safb2, Samm50, Sap18, Sap30l, Sars1, Sart1, Sbno1, Scaf11, Scamp4, Scarb2, Scd, Scfd1, Scfd2, Scly, Sco1, Sdad1, Sdcbp, Sdhaf3, Sdhc, Sec13, Sec16a, Sec16b, Sec22b, Sec23b, Sec24b, Sec24d, Selenbp1, Selenok, Selenos, Senp2, Senp3, Sephs1, Septin2, Septin7, Septin9, Serbp1, Serf1, Sergef, Sertad1, Set, Setd3, Setd4, Setd6, Sf1, Sf3a3, Sf3b2, Sf3b3, Sf3b4, Sf3b5, Sfpq, Sfxn1, Sgf29, Sgta, Sh3bp2, Sharpin, Shc1, Shmt2, Skic3, Skic8, Skp1, Slc11a2, Slc16a6, Slc16a7, Slc17a1, Slc17a3, Slc18b1, Slc20a1, Slc20a2, Slc22a1, Slc23a1, Slc25a17, Slc25a3, Slc25a37, Slc25a46, Slc25a5, Slc26a1, Slc30a5, Slc30a9, Slc33a1, Slc35b1, Slc35b4, Slc35c1, Slc35e3, Slc3a2, Slc41a2, Slc48a1, Slc4a1ap, Slc4a2, Slc66a1, Slc6a9, Slk, Sltm, Smarcb1, Smim26, Smn1, Smu1, Smyd2, Smyd5, Snap23, Snap29, Snrnp27, Snrpb, Snrpb2, Snrpc, Snrpd2, Snrpd3, Snrpf, Snrpg, Snu13, Snx10, Snx15, Snx18, Snx2, Snx7, Sord, Spart, Sphk2, Spryd4, Spryd7, Spsb1, Sptan1, Sptlc1, Sptlc2, Sqstm1, Srd5a3, Srek1ip1, Srfbp1, Srm, Srp14, Srp19, Srp68, Srpk2, Srpra, Srrt, Srsf2, Srsf3, Srsf4, Srxn1, Ssb, Ssbp1, Ssna1 (PMID 24136188)
- Ssr1, Ssr2, Ssrp1, St13, Stambpl1, Stard3nl, Stard7, Stat1, Stbd1, Stip1, Stoml2, Stra6l, Strap, Stub1, Stx18, Suco, Sugp1, Sugt1, Sumf2, Sumo1, Sumo2, Supt16h, Supt6h, Supv3l1, Surf2, Sympk, Syncrip, Szrd1, Tacc2, Taf13, Taf2, Taf9, Taldo1, Tango2, Tank, Tardbp, Tars1, Tatdn2, Tax1bp1, Tax1bp3, Tbc1d15, Tbcb, Tbce, Tbk1, Tbl3, Tbrg1, Tbrg4, Tcea1, Tceal8, Tceanc2, Tcerg1, Tcp1, Tcta, Tdg, Tefm, Tent4b, Tes, Tex2, Tex261, Tfam, Tfb1m, Tfb2m, Tfdp1, Tfe3, Tfg, Tfrc, Thap12, Thap4, Thap7, Thg1l, Thnsl1, Thoc1, Thoc2, Thoc3, Thoc5, Thoc7, Thop1, Thumpd3, Timm10, Timm13, Timm17a, Timm22, Timm29, Timm8a1, Timm8b, Timm9, Timmdc1, Tinf2, Tiprl, Tk1, Tkfc, Tkt, Tm2d1, Tm2d2, Tm2d3, Tm9sf4, Tma16, Tmbim4, Tmcc1, Tmco1, Tmed1, Tmed2, Tmed7, Tmed9, Tmem120a, Tmem126a, Tmem134, Tmem147, Tmem14c, Tmem165, Tmem167b, Tmem184b, Tmem185a, Tmem185b, Tmem186, Vma12, Tmem209, Tmem222, Tmem230, Tmem248, Tmem259, Tmem39a, Tmem41a, Tmem41b, Tmem60, Tmem62, Tmem69, Tmem86a, Tmem97, Tmem9b, Tmlhe, Tmod3, Tmt1b, Tmx1, Tmx2, Tnfrsf1a, Tnpo1, Tnpo3, Tnrc6a, Tns2, Tom1, Tomm20, Tomm22, Tomm40, Tomm5, Tomm6, Tomm70, Tor1b, Tp53, Tp53rkb (PMID 24136188)
- Tpd52, Tpd52l2, Tpi1, Tpm1, Tpm3, Tpr, Tprkb, Tra2b, Trafd1, Trappc1, Trappc13, Trappc5, Trappc8, Trappc9, Trex1, Trib3, Trim27, Trim32, Trim37, Trio, Trip6, Trir, Trit1, Trmt1, Trmt10c, Trmt2a, Trmt5, Trmt6, Trmt61a, Trnt1, Trub2, Tsc22d2, Tsen15, Tsfm, Tsku, Tsnax, Tspan31, Tspo, Tsr3, Tssc4, Ttc1, Ttc27, Ttc39b, Ttc9c, Tuba1c, Tuba4a, Tubb2a, Tubb4b, Tubb5, Tubg1, Tufm, Tut1, Twf1, Twnk, Txn1, Txnl1, Txnrd1, Tyw3, U2af1, U2surp, Uap1, Uba2, Uba3, Uba5, Uba52, Ubald1, Ubap1, Ube2a, Ube2d3, Ube2e2, Ube2f, Ube2g2, Ube2j1, Ube2j2, Ube2k, Ube2l3, Ube2l6, Ube2m, Ube2n, Ube2o, Ube2q2, Ube2v1, Ube2v2, Ube2z, Ube3a, Ube4a, Ube4b, Ubfd1, Ubl3, Ubl4a, Ubl7, Ublcp1, Ubqln1, Ubqln2, Ubqln4, Ubr4, Ubtf, Ubxn1, Ubxn4, Ubxn8, Uchl3-ps1, Uchl5, Ufd1, Ufl1, Ufm1, Ugdh, Uggt1, UGT1A6, UGT2B17, Uimc1, Umps, Ung, Unkl, Upf3b, Uqcc1, Uqcc2, Uqcc4, Uqcrc1, Urad, Uri1, Usf2, Uso1, Usp10, Usp14, Usp15, Usp18, Usp20, Usp3, Usp33, Usp39, Usp47, Usp5, Usp7, Usp9x, Utp14a, Utp20, Utp3, Utp4, Uxs1, Vac14, Vapa, Vapb, Vars1, Vasp, Vcf1, Vcl, Vcp, Vcpkmt, Vdac1, Vdac2 (PMID 24136188)
- Vdac3, Vegfc, Vhl, Vipas39, Virma, Vkorc1l1, Vps26a, Vps26b, Vps29, Vps35, Vps36, Vps37a, Vps4b, Vps50, Vps53, Vta1, Wac, Wapl, Wdr12, Wdr18, Wdr24, Wdr3, Wdr36, Wdr43, Wdr45, Wdr46, Wdr5, Wdr77, Wdr83os, Wdr91, Wipi2, Wnk1, Wrap73, Wsb2, Wwc3, Xiap, Xkr8, Xpnpep1, Xpo1, Xpo4, Xpo6, Xpo7, Xpot, Xrcc5, Xrn2, Yae1, Yars1, Yars2, Ybx3, Yif1a, Yipf3, Yipf5, Ykt6, Ypel5, Yrdc, Ythdf1, Ythdf2, Ywhab, Ywhae, Ywhag, Ywhaz, Yy1, Zbtb8os, Zc3h13, Zc3h15, Zc3h8, Zcchc9, Zdhhc7, Zfand2a, Zfand5, Zfp146, Zfp148, Zfp207, Zfp385b, Zfp46, ZFP553, Zfp593, Zfp622, Zfp639, Zfp655, Zfp706, Zfp771, Zfp91, Zfr, Znhit1, Znhit2, Znhit3, Znhit6, Zpr1, Zranb2, Zrsr2-ps1, Zwint, Zyx (PMID 24136188)
- A2m, Acvr1c, Ada, Afm, Agt, Agxt, Aknad1, Ampd1, Ampd3, Anapc15, Angptl3, Ankrd7, Apoa2, Apobec1, Apoc1, Apom, Appl2, Arhgap26, Arl2bp, Asb11, Asb14, Asb3, Asmtl, Aspm, Atg14, Atosa, Atp6v0b, Atxn7, Aurka, Bbs4, Bcl2l11, Bcl2l13, Brip1, Btg3, Btn3a2, Ccdc163, Ccdc77, Cd46, Cd55, Cd68, Cdkn2c, Cenpk, Cenpn, Ces1d, Ces2e, Cfap20, Chic2, Ciart, Cirsr, Cited1, Ckap2, Cks2, Cldn24, Clk3, Cnst, Creb5, Cript, Crp, Cryab, Cryba1, Csrp2, Cstf3, Ctsk, Cwf19l1, Cxcl9, Cyp2b3, Cyp2c13, CYP2C9, Cyp3a2, Dclre1c, Dctn4, Dctpp1, Ddit3, Dkkl1, Dnajb9, Dsn1, Dusp8, Dynlt4, Efnb2, Eif1, Eqtn, Fam120b, Fam53c, Fancb, Fancd2, Fbxo3, Fbxo48, Fgf2, Fhl5, Fn3k, Gab2, Gdf15, Gins1, Glcci1, Gmeb1, Gng3, Gnrh1, Gpr107, Gpr137b, Gramd1c, Gria3, Gstk1, Gstt2, H2ax, H2BC15, H4c14, Hamp, Haus3, Haus8, Htra1, Hyal1, Ifit3, Igf1, Igfals, Igsf6, Ikbkg, Ing3, Ing4, Ints12, Ipcef1, Jmjd1c, Kcnab1, Kcnrg, Kdelr3, Kdm5a, Kif22, Krt33a, Ldlrad1, Ldlrad4, Lgr5, Lipc, Lonrf3, Lpin1, Lrif1, Lrrc19, Lrrc20, Lsmem1, Lyc2, Mapk1ip1, Mastl, Mgat4a, Morc2, Mospd4, Mt2-ps1, Mtcp1, Mtmr7, Mustn1, Mxra7, Nat1, Ncapg2, Ndc80 (PMID 24793618)
- Ndufb4, Nr4a2, Nupr1, Nusap1, Ogg1, Otulinl, Palb2, Pan2, Paqr3, Pdcd1lg2, Pdgfc, Pgm3, Phlda1, Pipox, Plac8l1, Plau, Plekhb2, Polr1h, Ppfibp2, Ppp1r10, Ppp1r15a, Ppp1r2, Ppp1r42, Prnp, Ptpn4, Qsox1, R3hcc1l, Rabgef1, Rarres2, Rbm22, Rbm48, Rbmx, Rcn2, Rdh16, Rdm1, Rfc2, Rhbdd1, Rnf138, Rnf185, Rnpc3, Rp9, Rpp25, Rps19l1, Rsbn1, Rskr, Rsrp1, Rybp, Sat1, Scd4, Sdcbp2, Sec61g, Serinc2, Serpina3c, Serpina6, Serpind1, Serpine1, Sgtb, Sh3gl3, Slc25a27, Slc26a3, Slc35f2, Slc51a, Smarce1, Smpd1, Snrnp48, Snrpe-ps1, Snx11, Sp1, Spag1, Spink1, Spp2, Stoml3, Styx, Syt11, Tgds, Thrsp, Tiparp, Tln1, Tm4sf19, Tmem106a, Tpx2, Trappc6b, Trim35, Ttr, Txnl4b, U2af1l4, Ubc, Ube2g1, Utp23, Vegfd, Wfdc21, Ybey, Yod1, Ypel2, Ypel3, Ythdc1, Zbtb37, Zbtb43, Zc3h6, Zfp18, Zfp37, Zfp52, Zfp617, Zfp68, Zfp707, Zfx, Zranb3, Zscan21 (PMID 24793618)
- Acaa2, Acadvl, Acat2, Acly, Acox1, Acsl3, Adhfe1, Aldoc, Ankfy1, Cd36, Cpt1a, Cxcl14, Cyp1b1, Decr1, Echs1, G6pd, Gapdh, Hmgcl, Hmgcs2, Hsd17b10, Idi1, Igfbp4, Lipg, Lox, Mdh2, Me3, Padi2, Pccb, Pck2, Pfkfb1, Pgk1, Slc16a11, Stc2 (PMID 21525395)
- Acsbg1, Casp3, Casp6, Ccnd3, Dhcr7, Fabp3, Fdxr, G6pd, Hmgcs1, Hp, Hsd17b7, Hspd1, Idh1, Lss, Mdh1, Myc, Pa2g4, Prdx3, Prlr, Star (PMID 19299419)
- Brd4, Dnaja3, Gigyf1, Hsp90aa1, Il6st, Mettl17, Ncor1, Pdgfrb, Pnn, Pum1, Samd4b, Smarca4, Tepsin, Tsc22d4, Tubgcp3, Vti1b, Wasl, Zfp451 (PMID 20566332)
- Ca2, Fgfr4, Gipc1, Glyat, Hspb1, Mmrn1, Msmb, Mt2, Or10al27, Or13p4, Or9s23b, Sh2d4a (PMID 15885261)
- Cyp11a1, Cyp17a1, Fshb, Hsd3b1, Lhb (PMID 14967917)
- Cyp19a1, Echdc3, Hsd17b1, Pdgfd (PMID 26485406)
- Bax, Bcl2, Sod2 (PMID 20850791)
- Cyp1a1, Gpx2, Nqo1 (PMID 21203749)
- Cga, Gnrhr (PMID 23220561)
- Esr1, Esr2 (PMID 16003321)
- Faslg, Smad7 (PMID 16166221)
- Mmp9, Plaur (PMID 23135684)
- Ar (PMID 23146716)
- C3 (PMID 17420220)
- Clu (PMID 15590119)
- Gpx4 (PMID 17679765)

The compound results in decreased expression of mRNA:
- A2m, Aadat, Aass, Abca8, Abca8a, Abcb10, Abcb11, Abcb4, Abcc6, Abcg3l2, Abhd1, Abhd14b, Abhd2, Ablim3, Abtb2, Acad10, Acbd6, Acox2, Acox3, Acsl1, Acy3, Adamts7, Adamtsl4, Adap2, Adcy6, Adcy9, Adgrl2, Adhfe1, Adtrp, Afm, Agmo, Agrn, Aif1, Akap8l, Akr1c1, Akr1c3l1, Aldh6a1, Anapc11, Ang, Angptl4, Angptl6, ANKHD1-EIF4EBP3, Ankrd28, Anks4b, Anpep, Antxr2, Anxa3, Apcs, Apeh, Apoa2, Apoa5, Apom, Apon, Aqp1, Araf, Arhgdib, Arhgef19, Arid1b, Arsa, Asgr1, Asgr2, Aspg, Atoh8, Atp11c, Atp1b1, Atp8b1, Atrn, Avpr1a, Axl, B2m, B4galnt1, Bbox1, Bex3, Bgn, Bmp1, Brd10, Brd3, Btbd1, Btg1, Btg2, C13h1orf115, C19h1orf198, C1qa, C1qb, C1qc, C1r, C1s, C2, C2cd2l, C4b, C4bpa, C5, C5h1orf210, C5h1orf50, C8a, C8b, C9, Camk1, Ca11, Ca14, Ca8, Carhsp1, Ccl6, Ccl9, Ccng2, Ccni, Cd163, Cd302, Cd320, Cd36, Cd48, Cd5l, Cd68, Cd81, Cd82, Cd99l2, Cdadc1, Cdh5, Cdip1, Cdkn1b, Cdkn2c, Cdo1, Cela1, Cep170, Cept1, Cetn2, Cfb, Cfd, Cfh, Cfhr1, Cfp, Cgnl1, Chfr, Cic, Cited2, Clcn4, Cldn1, Clec14a, Clec4f, Col14a1, Col18a1, Col5a1, Col6a1, Colq, Coq10a, Coq8a, Cp, Cpne3, Cpne8, Crat (PMID 24136188)
- Crim1, Crip2, Crot, Csf1, Csf1r, Csrp1, Ctdsp1, Cth, Ctla2a, Ctsa, Ctsc, Ctsf, Ctsh, Ctss, Cxcl12, Cxxc5, Cybb, Cyp17a1, Cyp27a1, Cyp2a2, Cyp2b3, Cyp2c13, Cyp2c23, Cyp2d1, Cyp2d3, Cyp2j3, Cyp3a18, Cyp3a2, Cyp4a1, Cyp4a2, Cyp4b1, Cyp4f4, Cyp4v3, Cyp51, Cyp7a1, Daam1, Dapk1, Dapk2, Dcaf6, Ddah1, Ddx17, Decr1, Decr2, Deptor, Dexi, Dhtkd1, Dlc1, Dnaaf9, Dnase1l3, Dpp8, Dpy19l1, Dpyd, Dram2, Dyrk2, Ebp, Ece1, Eci2, Eci3, Ecm1, Edem1, Efna1, Egf, Egfr, Ehhadh, Lbp, Ei24, Eif4a2, Epb41l4b, Ephx2, Erbb3, Erp29, F10, F12, F2, Fabp7, Fads1, Fads2, Fam117b, Fam193b, Fam219b, Fam89a, Fbxl20, Fbxw2, Fbxw4, Fcgr2a, Fcgrt, Fchsd2, Fcna, Fga, Fgfrl1, Fgl1, Fli1, Fmo1, Fn1, Fndc3a, Folr2, Foxa3, Foxn3, Fuca1, Furin, Fxyd1, Fzd1, Fzd8, G6pc1, Galm, Galnt2, Gas6, Gcdh, Gckr, Ghr, Gimap6, Gja1, Gldc, Gls2, Glul, Gne, Gng11, Gnmt, Got1, Gpld1, Gpr146, Gprc5c, Gpx1, Grb7, Grhpr, Grn, Gstm7, Gstp3, Gstz1, Gtf3c1, Gulo, Gusb, H1f0, H2az2, H4c8, Hacl1, Hadh, Hal, HBA1, Hba-a1, Hbb-b1, Hcls1, Helz2, Hes1, Hes6, Hexa, Hexb, Hgsnat, RT1-DMb, Hmgcl, Hmgcs1 (PMID 24136188)
- Hmgcs2, Hps4, Htra1, Hycc2, Id4, Ifitm1, Ifnar1, Ifngr1, Igf1, Igfals, Igfbp2, Il1rap, Il33, Il6r, Il6st, Ing1, Inmt, Inpp1, Insig1, Ipmk, Irs2, Isoc2b, Itga2b, Itga3, Itga7, Itgal, Itgb2, Itih1, Itih2, Itm2b, Ivd, Ivns1abp, Iyd, Kcnh3, Kdr, Klf10, Klf9, Klhl25, Klkb1, Kmt2e, Kng1, Kng2, Kyat3, Kynu, Laptm5, Larp1b, Lcp1, Lepr, Lgalsl, Lgr4, Lhfpl6, Lias, Lipc, Lix1l, Lpcat3, Lpin1, Lrp1, Lrp11, Lrp6, Lrrc8b, Lsr, Lst1, Luc7l2, Ly49i9, Lyz2, Maf1, Mafb, Man1a1, Maob, Map7d1, Mapk8ip1, Marchf2, Masp1, Masp2, Mat1a, Mbl2, Mbtd1, Mdfic, Mgat4b, Mia3, Mindy3, Mmp14, Mro, Ms4a6b, Mtarc1, Mtarc2, Mtmr10, Mug1, Myadm, Myd88, Myorg, Mzf1, Nacc2, Naga, Nat8f4, Ncald, Ncoa4, Ndrg2, Nectin2, Nectin3, Nfia, Nfib, Nisch, Nit2, Nnmt, Nnt, Npc2, Nqo2, Nr0b2, Nr3c1, Nrbp2, Nrep, Nsmf, Nt5e, Ntpcr, Nuak2, Nubpl, Nucb2, Nxf1, Nxpe4, Oaf, Oat, Ocln, Onecut2, Otc, P2ry14, Pabpn1, Pald1, Palmd, Pam, Pank1, Pbxip1, Pcbp4, Pck1, Pcmtd1, Pcmtd2, Pcnx1, Pdcd4, Pdia5, Pdia6, Pdzrn3, Pf4, Pfkfb1, Cpq, Pgpep1, Pgrmc2, Phtf1, Phyhd1, Pigp, Pik3c2g (PMID 24136188)
- Pkp4, Pla2g15, Plaat3, Plekha5, Plekha6, Plekhb1, Plekhf1, Plpp3, Pltp, Pnpla7, Pnrc1, Polg, Pon3, Ppp2r5a, Ppt2, Prelid2, Prkaa2, Prkab1, Prkd3, Proc, Prodh1, Pros1, Ptger3, Ptgs1, Ptp4a1, Ptpn18, Ptprd, Ptprf, Ptprj, Pxdc1, Pxdn, Pxmp2, Rab11b, Rab17, Rab29, Rac2, Rarb, Rarres1, Rb1, Rbl2, Rbm38, Rbm5, Rbms1, Rbp1, Rdm1, Rdx, Reln, Rida, Rilpl2, Rin2, Rmi1, Rnf125, Rnf128, Rora, Rorc, Rph3al, Rras2, Rsrp1, RT1-Ba, RT1-Db1, Rtn4, Rxra, S1pr1, Samd11, Sat2, Sc5d, Scn1b, Scpep1, Sdc2, Sds, Sec14l2, Selenop, Sema4g, Serinc3, Serinc5, Serpina10, Serpina11, Serpina3c, Serpina3m, Serpina3n, Serpina4, Serpina6, Serpina7, Serpind1, Serpine2, Serpinf2, Serping1, Serpinh1, Sesn2, Sez6, Sh2d4a, Sh3bp5, Sh3glb1, Siae, Sidt2, Sigirr, Sik3, Sirt3, Ski, Slc10a1, Slc12a7, Slc13a3, Slc16a10, Slc17a2, Slc17a5, Slc19a2, Slc22a17, Slc22a23, Slc22a5, Slc22a7, Slc25a13, Slc25a23, Slc25a25, Slc25a30, Slc25a51, Slc27a1, Slc27a4, Slc27a5, Slc28a2, Slc37a4, Slc39a8, Slc43a1, Slc44a1, Slc4a4, Slc66a2, Slc6a12, Slc6a13, Slc8b1, Slco1a1, Slco1b2, Slco2a1, Slco2b1, Slfn3, Smagp, Smarca2, Smc6, Smoc1, Smpdl3a, Snx17, Snx24, Snx33, Socs2, Sod3, Sorl1, Spink1, Spns1, Spop, Sptbn2, Sptssa, Srd5a1 (PMID 24136188)
- Srgn, St3gal4, St6gal1, St8sia3, Stac3, Steap4, Sts, Stt3b, Sulf2, Sult1c2, Sult1c2a, Sult1c3, Suox, Syne2, Synj2bp, Syp, Syt15, Tafazzin, Tbc1d2b, Tbc1d8, Tcf3, Tcn2, Tfr2, Tgfbi, Tgm2, Thsd7a, Tm4sf4, Tmem127, Tmem140, Tmem176a, Tmem176b, Tmsb4x, Tmt1a, Tp53inp2, Tpcn1, Tpp1, Tpst1, Tpst2, Trim25, Tsc22d3, Ttc3, Ttpa, Ttyh3, Tut4, Tut7, Txnip, Txnrd3, Tyrobp, Tyw1, Ucp2, Ulk2, Slc22a30, Vamp4, Vipr1, Vnn1, Wbp1l, Wdr6, Wdtc1, Wipi1, Wsb1, Xbp1, Xpnpep2, Xylt2, Ypel3, Zbtb4, Zbtb43, Zfp36l1, Zfyve21, Zhx2, Znrf1 (PMID 24136188)
- Aatf, Abcb6, Abcb7, Abcc3, Abcc4, Abcc5, Abhd11, Acaa2, Acad9, Acadvl, Aco1, Acot9, Acp2, Acp6, Acsl3, Acsl5, Acsm2, Acss3, Actr1b, Adh4, Adk, Adprm, Adsl, Agpat2, Aig1, Ajuba, Ak3, Ak4, Akap1, Akap17b, Akr1d1, Akr7a3, Aldh1a1, Aldh7a1, Aldob, Alg11, Alg5, Alg8, Alg9, Anapc5, Ankmy2, Ankrd26, Ano6, Anxa4, Anxa5, Anxa7, Aox1, Ap1s3, Ap2a2, Ap2m1, Apaf1, Apmap, Apob, Apol9a, App, Aqp7, Aqp8, Arg1, Arhgap29, Arhgap35, Arhgef26, Arsb, As3mt, Asap2, Asf1a, Atf5, Atic, Atp13a1, Atp2c1, Atpaf2, Atrx, Aven, B3galnt2, Baat, Bbs7, Bcl9, Bcorl1, Bhlhe40, Blmh, Btd, C2cd5, Cab39, Cad, Cald1, Casp12, Cavin3, Ccdc50, Ccdc68, Cd276, Cdc14a, Cdc26, Cdc42ep2, Cdc42se1, Cdh13, Cdk10, Cdk4, Cdk5, Ceacam1, Ceacam20, Cep112, Cfdp1, Cfi, Cgn, Chd1l, Chd4, Cidec, Clcn3, Clcn5, Clcn6, Cldn2, Clic1, Cluh, Cmbl, Coq7, Cpn1, Cpn2, Cps1, Cpsf2, Cpt1a, Cpt1b, Creg1, Cryz, Ctf1, Ctps1, Cul4a, Cutc, Cxcl16, Cyb5a, Cyb5d1, Cyp2c24, Cyp2d4, Cyp2j4, Cyp39a1, Cyp4a3, Dab2, Dag1, Dao, Dars1, Dcbld1, Dcun1d4, Ddc, Ddx20, Ddx23, Ddx3x, Ddx46, Dgcr8, Dgkz, Dhrs3, Dhrs4, Dhrs7 (PMID 24793618)
- Dhx9, Diablo, Dipk1a, Dnajc1, Dnajc10, Dock4, Dock7, Dock8, Dpcd, Dph1, Dpp4, Dpy19l3, Drg1, Dtd1, Dtd2, Dync1h1, Dync1i2, Ebpl, Ech1, Echs1, Eci1, Eefsec, Drc8, Efhc2, Eftud2, Egln3, Eif1ax, Eif2b3, Eif3b, Eif4ebp2, Eif4g3, Elovl7, Enc1, Enpp3, Entpd5, Erap1, Ereg, Esrp2, Etfrf1, Exd2, Exosc2, F5, Faah, Fah, Fam114a1, Siral1, Fam20c, Fars2, Farsb, Fat1, Fbxo22, Fbxo9, Fech, Fgf1, Fggy, Fhl2, Fis1, Fkbp11, Fkbp4, Fkbp7, Flacc1, Flna, Flnb, Fmo5, Fn3krp, Frk, Frrs1, Ftsj3, Fubp3, G6pd, Gab1, Galk2, Galnt1, Galnt4, Ganab, Gar1, Gas2, Gcnt4, Gda, Gdpgp1, Gfm1, Gfus, Gipc2, Gjb1, Gjb2, Gk, Glb1, Glce, Gltpd2, Gnai1, Gnl3l, Gpatch4, Gphn, Gpn2, Gpnmb, Gpr21, Gprasp2, Gprasp3, Gpx2, Grb10, Grb14, Gss, Gsta3, Gsta4, Gtf2i, Gtf3c6, Gys2, Haao, Hadha, Hao1, Hdac1, Hdhd3, Heatr1, Herc1, Herc3, Hexim1, Hgd, Hibadh, Hivep1, Hivep2, Hlcs, Hmgcr, Hmgn3, Hnf4a, Hnrnpm, Hs2st1, Hsd17b11, Hsd17b13, Hsd17b4, Hsd17b6, Hspa4l, Hsph1, Htatsf1, Htra2, Iars1, Iars2, Id3, Ide, Idh1, Idh3a, Ift22, Igf2bp3, Igsf5, Il22ra1, Il23a, Immp2l, Ipo4, Ippk, Irak3, Irf1 (PMID 24793618)
- Irgm, Irgm2, Itga6, Itpa, Jak2, Kctd3, Glyatl2, Kidins220, Kif1c, Klf7, Klhdc2, Kmo, Kpna6, L3mbtl3, Lancl2, Lap3, Lars1, Lasp1, Lemd2, Lgals2, Lhpp, Lilra5, Lnpep, Loxl4, Lrpprc, Lrrc8e, Lyn, Lysmd2, Magi3, Man2a1, Maoa, Map3k1, Map3k4, Map3k6, Mblac1, Mbtps1, Mdn1, Mecr, Megf9, Mettl13, Mex3c, Mgat1, Mgll, Mgst3, Mia2, Mid1ip1, Mief1, Mindy2, Miox, Mknk1, Mlec, Mmgt2, Mocs1, Mocs2, Mogs, Mov10, Mpeg1, Mpi, Mrc1, Mrpl36, Mrpl48, Mtrf1l, Mttp, Mvb12b, Mvp, Mybbp1a, Myo18a, Myo1e, N4bp2, Nadk2, Nagk, Nags, Ncoa7, Ndc1, Ndrg1, Ndufa10, Ndufa9, Ndufaf4, Nedd4, Nfix, Nfkb2, Nfu1, Niban1, Nipal1, Nipsnap1, Nme5, Noc2l, Nol6, Nolc1, Nomo1, Nop9, Nr1i2, Nr5a2, Nrg1, Nsf, Nt5dc1, Nudc, Nudt15, Nudt5, Nxt2, Ogdh, Osmr, P2ry1, Palm2akap2, Parp14, Parp3, Parp9, Parva, Pc, Pcbd1, Pcca, Pcdh1, Pck2, Pcyox1, Pdcl3, Pdia4, Pdk3, Pdp1, Pds5b, Pecr, Pex13, Pgap1, Phax, Phf10, Phf14, Phf23, Plbd2, Plce1, Plcxd2, Plk3, Plpp2, Pls3, Pmp22, Poglut1, Poldip2, Polg2, Polr1b, Pomk, Pop1, Pop7, Por, Ppcs, Ppic, Ppil2, Ppip5k2, Ppm1g, Ppp1r14b, Ppp2r1b, Ppp3cb, Prep (PMID 24793618)

Compound: Flutamide (MeSH D005485)
